Organism: Homo sapiens

Regulation collected from pathway and interaction resources:
- E2F4 (Transcription factor E2F4) regulates transcription of [this gene product] [HTRIdb; PMID 17531812]

Target: LINC01561
Identifier: Q8N1V8
Protein name: Uncharacterized protein encoded by LINC01561